Ketoconazole (JP18/USP)
KEGG drug D00351
Also called: Nizoral (TN); Xolegel (TN)

Properties
- Formula: C26H28Cl2N4O4
- Exact mass: 530.1488
- Mol weight: 531.43

Efficacy
- Antifungal, Ergosterol biosynthesis inhibitor

Diseases
- Seborrheic dermatitis
- Tinea (pityriasis) versicolor
- Tinea pedis
- Blastomycosis
- Coccidioidomycosis
- Histoplasmosis
- Chromomycosis
- Paracoccidioidomycosis

Targets
- sterol 14alpha-demethylase

Pathways of the targets
- Steroid hormone biosynthesis (hsa00140)
- Steroid biosynthesis (ko00100)

Metabolism
- Enzyme: CYP3A4

Interactions
- CYP inhibition: CYP3A4
- Transporter inhibition: ABCB1

Class
- Antifungal
- DG01883  Imidazole antifungal
- Metabolizing enzyme substrate
- DG01633  CYP3A/CYP3A4 substrate
- DG02913  CYP3A4 substrate
- Metabolizing enzyme inhibitor
- DG02852  CYP3A/CYP3A4 inhibitor
- DG01522  CYP3A4 inhibitor
- Transporter inhibitor
- DG01622  ABCB1 inhibitor

Products
- KETOCONAZOLE (A-S Medication Solutions), KETOCONAZOLE (A-S Medication Solutions), KETOCONAZOLE (A-S Medication Solutions), KETOCONAZOLE (A-S Medication Solutions), KETOCONAZOLE (A-S Medication Solutions), KETOCONAZOLE (A-S Medication Solutions), KETOCONAZOLE (ANI Pharmaceuticals), KETOCONAZOLE (ASCLEMED USA), KETOCONAZOLE (Amici Pharma), KETOCONAZOLE (Bryant Ranch Prepack), KETOCONAZOLE (Bryant Ranch Prepack), KETOCONAZOLE (Bryant Ranch Prepack), KETOCONAZOLE (Bryant Ranch Prepack), KETOCONAZOLE (Bryant Ranch Prepack), KETOCONAZOLE (Bryant Ranch Prepack), KETOCONAZOLE (Bryant Ranch Prepack), KETOCONAZOLE (Bryant Ranch Prepack), KETOCONAZOLE (Bryant Ranch Prepack), KETOCONAZOLE (Bryant Ranch Prepack), KETOCONAZOLE (Bryant Ranch Prepack), KETOCONAZOLE (Bryant Ranch Prepack), KETOCONAZOLE (Burel Pharmaceuticals), KETOCONAZOLE (Cosette Pharmaceuticals), KETOCONAZOLE (Direct Rx), KETOCONAZOLE (Direct_Rx), KETOCONAZOLE (E. Fougera & Co. a division of Fougera Pharmaceuticals), KETOCONAZOLE (Encube Ethicals), KETOCONAZOLE (Esjay Pharma LLC), KETOCONAZOLE (Golden State Medical Supply), KETOCONAZOLE (Golden State Medical Supply), KETOCONAZOLE (NORTHSTAR RX LLC), KETOCONAZOLE (Northstar Rx LLC), KETOCONAZOLE (NuCare Pharmaceuticals), KETOCONAZOLE (NuCare Pharmaceuticals), KETOCONAZOLE (NuCare Pharmaceuticals), KETOCONAZOLE (PD-Rx Pharmaceuticals), KETOCONAZOLE (Padagis Israel Pharmaceuticals), KETOCONAZOLE (Padagis Israel Pharmaceuticals), KETOCONAZOLE (Preferred Pharmaceuticals), KETOCONAZOLE (Preferred Pharmaceuticals), KETOCONAZOLE (Preferred Pharmaceuticals), KETOCONAZOLE (Proficient Rx LP), KETOCONAZOLE (Proficient Rx LP), KETOCONAZOLE (Proficient Rx LP), KETOCONAZOLE (REMEDYREPACK), KETOCONAZOLE (Sportpharm LLC), KETOCONAZOLE (Strides Pharma Science Limited), KETOCONAZOLE (Sun Pharmaceutical Industries), KETOCONAZOLE (Sun Pharmaceutical Industries), KETOCONAZOLE (THIRTY MADISON), KETOCONAZOLE (TOLMAR), KETOCONAZOLE (Teva Pharmaceuticals USA), KETOCONAZOLE (Viona Pharmaceuticals), KETOCONAZOLE (Xiromed), KETOCONAZOLE (Zydus Lifesciences Limited), KETOCONAZOLE CREAM (Direct_Rx), KETODAN (Medimetriks Pharmaceuticals)

Classification
- Anatomical Therapeutic Chemical (ATC) classification > D DERMATOLOGICALS > D01 ANTIFUNGALS FOR DERMATOLOGICAL USE > D01A ANTIFUNGALS FOR TOPICAL USE > D01AC Imidazole and triazole derivatives > D01AC08 Ketoconazole
- Anatomical Therapeutic Chemical (ATC) classification > G GENITO URINARY SYSTEM AND SEX HORMONES > G01 GYNECOLOGICAL ANTIINFECTIVES AND ANTISEPTICS > G01A ANTIINFECTIVES AND ANTISEPTICS, EXCL. COMBINATIONS WITH CORTICOSTEROIDS > G01AF Imidazole derivatives > G01AF11 Ketoconazole
- Anatomical Therapeutic Chemical (ATC) classification > H SYSTEMIC HORMONAL PREPARATIONS, EXCL. SEX HORMONES AND INSULINS > H02 CORTICOSTEROIDS FOR SYSTEMIC USE > H02C ANTIADRENAL PREPARATIONS > H02CA Anticorticosteroids > H02CA03 Ketoconazole
- Anatomical Therapeutic Chemical (ATC) classification > J ANTIINFECTIVES FOR SYSTEMIC USE > J02 ANTIMYCOTICS FOR SYSTEMIC USE > J02A ANTIMYCOTICS FOR SYSTEMIC USE > J02AB Imidazole derivatives > J02AB02 Ketoconazole
- USP drug classification > Antifungals > Ketoconazole
- USP drug classification > Dermatological Agents > Topical Anti-infectives > Antifungals, Dermatological > Ketoconazole
- Therapeutic category of drugs in Japan > 2  Agents affecting individual organs > 26  Epidermides > 265  Antiparasitic dermatosis agents > 2655  Imidazoles
- Drug groups > Antifungal > DG01883  Imidazole antifungal
- Drug groups > Metabolizing enzyme substrate > DG01633  CYP3A/CYP3A4 substrate > DG02913  CYP3A4 substrate
- Drug groups > Metabolizing enzyme inhibitor > DG02852  CYP3A/CYP3A4 inhibitor > DG01522  CYP3A4 inhibitor
- Drug groups > Transporter inhibitor > DG01622  ABCB1 inhibitor
- Drug classes > Antifungal > DG01883  Imidazole antifungal
- Antimicrobials > Antifungals > Ergosterol biosynthesis inhibitor > Imidazole
- Antimicrobials abbreviations > Antifungals > Ergosterol biosynthesis inhibitor > Imidazole
- Drugs listed in the Japanese Pharmacopoeia > Chemicals
- New drug approvals in Europe [br08329.html] > European public assessment reports (EPAR) authorised medicine
- Drug metabolizing enzymes and transporters [br08309.html] > Drug metabolizing enzymes
- Drug metabolizing enzymes and transporters [br08309.html] > Drug transporters
- Rx-to-OTC switch list in the USA [br08315.html]

Comment
- Imidazole derivative
- Racemic mixture of two cis-enantiomers [The diagram shows the (2S,4R)-isomer.]
- Therapeutic category: 2655
- ATC code: D01AC08 G01AF11 H02CA03 J02AB02
- Product: D00351<JP/US>

Cross-references
- CAS: 65277-42-1
- PubChem: 7847417
- ChEBI: 47519
- PDB-CCD: KLN[PDBj]
- LigandBox: D00351
- NIKKAJI: J231.018J J311.163F
